MNXR135311: reaction in the MetaNetX namespace

Reaction: (3R)-3-hydroxybutanoyl-CoA (MNXM1364140) = Poly-beta-hydroxybutyrate (MNXM739391)
Not balanced or not checked.
EC numbers: 2.3.1.-

The same reaction in each source database:
- ModelSEED rxn06629: (R)-3-Hydroxybutanoyl-CoA = Poly-beta-hydroxybutyrate
